Organism: Homo sapiens

Regulation collected from pathway and interaction resources:
1. TLR4 (Toll-like receptor 4) induces transcription of [this gene product] [TransmiR; PMID 23071313]

Target: hsa-miR-187-5p
Identifier: MIMAT0004561